# Disperse Yellow 3
KEGG compound C19412
Also called: N-[4-[2-(2-hydroxy-5-methylphenyl)diazenyl]phenyl]-acetamide

## Properties
* Formula: C15H15N3O2
* Exact mass: 269.1164
* Mol weight: 269.30

## Cross-references
* CAS: 2832-40-8
* PubChem: 124490084
* ChEBI: 53617
